Participants:
- (R)-5-diphosphomevalonate [(R)-5-diphosphonatomevalonate(4−)]: CHEBI:57557; formula C6H10O10P2, charge -4; SMILES C[C@@](O)(CCOP(=O)([O-])OP(=O)([O-])[O-])CC(=O)[O-]
- H2O [water]: CHEBI:15377; formula H2O, charge 0; SMILES O
- (R)-5-phosphomevalonate [(R)-5-phosphonatomevalonate(3−)]: CHEBI:58146; formula C6H10O7P, charge -3; SMILES C[C@@](O)(CCOP(=O)([O-])[O-])CC(=O)[O-]
- phosphate [hydrogenphosphate]: CHEBI:43474; formula HO4P, charge -2; SMILES O=P([O-])([O-])O
- H(+) [hydron]: CHEBI:15378; formula H, charge 1; SMILES [H+]
Reaction SMILES (left to right): C[C@@](O)(CCOP(=O)([O-])OP(=O)([O-])[O-])CC(=O)[O-].[H]O[H]>>C[C@@](O)(CCOP(=O)([O-])[O-])CC(=O)[O-].O=P([O-])([O-])O.[H+]
Status: approved, chemically balanced.

Enzymes curated in Swiss-Prot (4 proteins, 4 organisms):
- Homo sapiens (Human): NUDT18, 8-oxo-dGDP phosphatase NUDT18 (Q6ZVK8; physiological direction left-to-right; experimental; PMID:38944687)
- Danio rerio (Zebrafish) (Brachydanio rerio): nudt18, 8-oxo-dGDP phosphatase NUDT18 (Q568Q0; physiological direction left-to-right; by similarity)
- Mus musculus (Mouse): Nudt18, 8-oxo-dGDP phosphatase NUDT18 (Q3U2V3; physiological direction left-to-right; by similarity)
- Rattus norvegicus (Rat): Nudt18, 8-oxo-dGDP phosphatase NUDT18 (Q641Y7; physiological direction left-to-right; by similarity)

Literature: PMID:38944687

These participants make up RHEA:82355: (R)-5-diphosphomevalonate + H2O = (R)-5-phosphomevalonate + phosphate + H(+)
